(S)-3-hydroxyoctanoyl-CoA (Homo sapiens): relations recorded in Recon X
These relations were computed from reaction records, so a cited paper may support only one of the underlying steps.

(S)-3-hydroxyoctanoyl-CoA is produced from trans-oct-2-enoyl-CoA [PMID 8012501, 8188243, 13295248].
(S)-3-hydroxyoctanoyl-CoA is used to produce 3-oxooctanoyl-CoA [PMID 1550553, 1651711, 7150615, 8188243, 8687463, 9553139 and 2 more].